Curated chemical-gene interactions, Comparative Toxicogenomics Database
Organism: organism not stated

Interactions in context:
- the compound binds to and results in increased activity of ADRB3 protein (PMID 11520059)

Compound: BRL 35135 (MeSH C063157)
